# Mfn2 (mitofusin 2)

Organism: Mus musculus
Source: PhosphoSitePlus regulatory sites

Modified sites with a known effect (2):
- T111 phosphorylation: RTSNGKStVINAMLW | domain Dynamin_N | process: cell differentiation, inhibited; autophagy, induced | note: induces mitophagy | PMID 32165499
- S442 phosphorylation: AEEIRRLsVLVDEYQ | process: cell differentiation, inhibited; autophagy, induced | note: induces mitophagy | PMID 32165499

Protein type: Cell cycle regulation; Cytoskeletal; EC 3.6.5.-; Hydrolase; Membrane protein, integral; Membrane protein, multi-pass; Mitochondrial
UniProt: Q80U63
